MNXR201692: reaction in the MetaNetX namespace

Reaction: 2 reduced [NADPH--hemoprotein reductase] (MNXM1090405) + cholesterol (MNXM726122) + 2 O2 (MNXM735438) = 2 oxidized [NADPH--hemoprotein reductase] (MNXM1090406) + (16S,22S)-dihydroxycholesterol (MNXM1377628) + 2 H2O (WATER)
Not balanced or not checked.
Compounds:
- reduced [NADPH--hemoprotein reductase] (MNXM1090405; rheaG:11964)
- cholesterol (MNXM726122; chebi:16113), C27H46O, charge 0, SMILES CC(C)CCC[C@@H](C)[C@H]1CC[C@H]2[C@@H]3CC=C4C[C@@H](O)CC[C@]4(C)[C@H]3CC[C@]12C
- O2 (MNXM735438; chebi:15379), O2, charge 0, SMILES O=O
- oxidized [NADPH--hemoprotein reductase] (MNXM1090406; rheaG:11965)
- (16S,22S)-dihydroxycholesterol (MNXM1377628; chebi:191938), C27H46O3, charge 0, SMILES CC(C)CC[C@H](O)[C@@H](C)[C@H]1[C@@H](O)C[C@H]2[C@@H]3CC=C4C[C@@H](O)CC[C@]4(C)[C@H]3CC[C@]12C
- H2O (WATER; mnx:WATER), H2O, charge 0, SMILES [H]O[H]

The same reaction in each source database:
- Rhea 72191: cholesterol + 2 reduced [NADPH--hemoprotein reductase] + 2 O2 = (16S,22S)-dihydroxycholesterol + 2 oxidized [NADPH--hemoprotein reductase] + 2 H2O + 2 H(+)
